Organism: Homo sapiens
Source: HGNC, mainclass

Members (4):
- SLC51A, TMEM184A, TMEM184B, TMEM184C

Category: Solute carrier family 51